Pathway figure: The molecular mechanisms involved in the TGF-Beta-Smad7 signaling pathway resulting in activation of Akt and p38, followed by phosphorylation and inactivation of GSK-3B
Paper: Interaction between Smad7 and β-Catenin: Importance for Transforming Growth Factor β-Induced Apoptosis . Sofia Edlund, et al. Mol Cell Biol. 2005 Feb;25(4):1475-1488. PMC548008, F7
Text mining of the figure suggests these Homo sapiens genes: GSK3B, CTNNB1, SMAD7

Caption: Schematic illustration of the molecular mechanisms involved in the TGF-β-Smad7 signaling pathway resulting in activation of Akt and p38, followed by phosphorylation and inactivation of GSK-3β. The inactivated GSK-3β thus cannot phosphorylate and cause degradation of β-catenin, which leads to its accumulation. The figure summarizes the result of the current study and of a previously published study (). For further explanation and details, see the text.
